Reaction: H(+) + L-ascorbate = L-xylo-hex-3-ulonolactone
Mass and charge balanced.
Compounds:
- H(+) (MNXM1; mnx:PROTON), H, charge 1, SMILES [H+]
- L-ascorbate (MNXM727871; chebi:38290), C6H7O6, charge -1, SMILES O=C1O[C@H]([C@@H](O)CO)C([O-])=C1O
- L-xylo-hex-3-ulonolactone (MNXM722763; chebi:28745), C6H8O6, charge 0, SMILES O=C1O[C@H]([C@@H](O)CO)C(=O)[C@@H]1O

The same reaction in each source database:
- MetaCyc: L-xylo-hex-3-ulono-1,4-lactone => H+ + L-ascorbate
- Rhea: L-xylo-hex-3-ulonolactone = L-ascorbate + H(+)
- ModelSEED: L-xylo-hex-3-ulono-1,4-lactone = L-Ascorbate + H+

Names: RXN-8784.c

Source identifiers: MetaCyc RXN-8784, Rhea 15269, ModelSEED rxn25147
MetaNetX MNXR140858
